WNK8
Arabidopsis thaliana, iPTMnet

Note: the organism is that of the substrates

Substrates (phosphorylation sites) (1):
- ATARCA (Transducin/WD40 repeat-like superfamily protein): S122 (RLIMS-P); T162 (RLIMS-P); PMID 25489024
